Operon: adiY
Organism: Escherichia coli K-12 MG1655
Source: RegulonDB 14.5
Location: 4337168-4337929, reverse strand
Promoter sequences: the transcription start is the capital letter

Genes in order:
1. adiY (b4116): DNA-binding transcriptional activator AdiY

Transcription units:
- adiY, from promoter adiYp, start -113 from adiY, sequence atttatcctgtaaaaaaatatgtacatgagaaattactataaaaatttgtactattagtaAaactcgttatttttatgcat; repressed by H-NS, SgrS. Weak evidence.
